Thiamine diphosphate biosynthesis in Lactobacillus gasseri (strain ATCC 33323 / DSM 20243 / BCRC 14619 / CIP 102991 / JCM 1131 / KCTC 3163 / NCIMB 11718 / NCTC 13722 / AM63)

Class: Cofactor biosynthesis

Member: Probable tRNA sulfurtransferase, gene thiI (LGAS_1223), UniProt Q042N0, EC 2.8.1.4
  [ThiI sulfur-carrier protein]-S-sulfanyl-L-cysteine + a uridine in tRNA + 2 reduced [2Fe-2S]-[ferredoxin] + ATP + H(+) = [ThiI sulfur-carrier protein]-L-cysteine + a 4-thiouridine in tRNA + 2 oxidized [2Fe-2S]-[ferredoxin] + AMP + diphosphate [RHEA:24176]
  [ThiS sulfur-carrier protein]-C-terminal Gly-Gly-AMP + S-sulfanyl-L-cysteinyl-[cysteine desulfurase] + AH2 = [ThiS sulfur-carrier protein]-C-terminal-Gly-aminoethanethioate + L-cysteinyl-[cysteine desulfurase] + A + AMP + 2 H(+) [RHEA:43340]
  Location: Cytoplasm
  Evidence for the pathway: by sequence model
